Organism: Homo sapiens
Type: enzyme
EC: 3.2.1.51
Location: Lysosome
General function: Involved in alpha-L-fucosidase activity
Specific function: Alpha-L-fucosidase is responsible for hydrolyzing the alpha-1,6-linked fucose joined to the reducing-end N-acetylglucosamine of the carbohydrate moieties of glycoproteins.
Domains: Alpha_L_fucos (PF01120)

Reactions
An alpha-L-fucoside + Water = L-Fucose + an alcohol (experimental data)

Associated metabolites
L-Fucose; Water

Pathways
Lysosome (map04142); Other glycan degradation (map00511)

Gene Ontology
Biological process: fucose metabolic process; glycosaminoglycan catabolic process
Cellular component: cytoplasm; lysosome
Function: alpha-l-fucosidase activity; fucosidase activity; hydrolase activity, hydrolyzing o-glycosyl compounds; hydrolase activity, acting on glycosyl bonds; catalytic activity; hydrolase activity
Molecular function: cation binding; alpha-L-fucosidase activity
Process: metabolic process; monosaccharide metabolic process; primary metabolic process; carbohydrate metabolic process; small molecule metabolic process; alcohol metabolic process; hexose metabolic process; fucose metabolic process

References
PMID 19159218, PMID 14702039, PMID 15489334, PMID 16710414, PMID 8504303, PMID 12880961, PMID 2803312, PMID 2174090, PMID 2983333, PMID 6096099, PMID 2894306, PMID 8399358, PMID 7874128, PMID 7815431, PMID 9762612, PMID 10094192, PMID 12408193

Protein: Tissue alpha-L-fucosidase (gene FUCA1, UniProt P04066, HMDBP00875, locus 1p34); also called Alpha-L-fucosidase 1, Alpha-L-fucosidase I, Alpha-L-fucoside fucohydrolase 1